2,4-bis(alpha,alpha-dimethylbenzyl)phenol
Homo sapiens, Comparative Toxicogenomics Database, MeSH C512081

Interactions in context:
- 2,4-bis(alpha,alpha-dimethylbenzyl)phenol inhibits the reaction [IYD protein results in increased metabolism of Monoiodotyrosine] (PMID 33352258)
